Reaction: 4-hydroxynonanal + NADP(+) = 4-hydroxynon-2-enal + H(+) + NADPH
Mass and charge balanced.
Compounds:
- 4-hydroxynonanal (MNXM1119315; chebi:156112), C9H18O2, charge 0, SMILES CCCCCC(O)CCC=O
- NADP(+) (MNXM5; chebi:58349), C21H25N7O17P3, charge -3, SMILES NC(=O)C1=CC=C[N+]([C@@H]2O[C@H](COP(=O)([O-])OP(=O)([O-])OC[C@H]3O[C@@H](N4C=NC5=C4N=CN=C5N)[C@H](OP(=O)([O-])[O-])[C@@H]3O)[C@@H](O)[C@H]2O)=C1
- 4-hydroxynon-2-enal (MNXM1371960; chebi:32585), C9H16O2, charge 0, SMILES CCCCCC(O)C=CC=O
- H(+) (MNXM1; mnx:PROTON), H, charge 1, SMILES [H+]
- NADPH (MNXM738702; chebi:57783), C21H26N7O17P3, charge -4, SMILES NC(=O)C1=CN([C@@H]2O[C@H](COP(=O)([O-])OP(=O)([O-])OC[C@H]3O[C@@H](N4C=NC5=C4N=CN=C5N)[C@H](OP(=O)([O-])[O-])[C@@H]3O)[C@@H](O)[C@H]2O)C=CC1

The same reaction in each source database:
- SABIO-RK: H+ + NADPH + 4-Hydroxy-2-nonenal = NADP+ + 4-Hydroxynonanal

Names: 2-alkenal reductase [NAD(P)(+)]
EC numbers: 1.3.1.74 (2-alkenal reductase [NAD(P)(+)])
Source identifiers: SABIO-RK 15952
MetaNetX MNXR198827
